(D/LAraf)1 (Gal)3 (Glc)1 (Neu5Gc)1 (Cer)1
KEGG glycan G05659

Properties:
  Mass: 1087.9 (Cer)
  Composition: (D/LAraf)1 (Gal)3 (Glc)1 (Neu5Gc)1 (Cer)1

Cross-references:
  CCSD
  GlyTouCan: G43610OJ
  JCGGDB: JCGG-STR031072
